Cpr2 activates the pheromone signalling pathway to regulate morphogenesis in C
A constitutively active GPCR governs morphogenic transitions in Cryptococcus neoformans. Yen-Ping Hsueh, et al. EMBO J. 2009 May 6;28(9):1220-1233. PMC2683048, F6

Cpr2 activates the pheromone signalling pathway to regulate morphogenesis in C. neoformans. (A) Cpr2 governs yeast to hyphae development in the fruiting process, affects cell–cell fusion efficiency and suppresses abnormal haustorial hyphae formation during mating. (B) A model depicting signalling events leading to Cpr2 expression and subsequently evoked by Cpr2. Upon mating, the pheromone-bound Ste3a/α receptors activate the pheromone signalling pathway and induce a modest level of CPR2 expression. The expression of CPR2 is further dramatically induced after cell–cell fusion by the Sxi1α/Sxi2a heterodimer. Cpr2 is constitutively active and thus sustains pheromone signalling and may support a positive feedback loop, which might be disrupted at a later time point when CPR2 expression is reduced.
